Possible Homo sapiens genes, matched automatically to the figure's text: SIRT1, RICTOR, FOXO1

Caption: Schematic representation of the mechanism by which peripheral CB1R blockade improves glucose and lipid metabolism through Sirt1/mTORC2 and LKB1/AMPK signaling, respectively.We have shown earlier that both HFD and CB1R agonist treatment inhibit hepatic insulin signaling via CB1R-induced ER stress response through serine-307 phosphorylation of IRS1 and activation of Phlpp1 (). New evidence illustrated here indicates that blockade of peripheral CB1R reverses the HFD-induced, endocannabinoid-mediated impairment of insulin signaling by activating the Sirt1/mTORC2/Akt/FOXO1 pathway, whereas it reverses HFD-induced hepatic steatosis by increasing fatty acid oxidation via Sirt1-independent, LKB1-dependent activation of AMPK. Cross-talk between the two pathways may be mediated via ROS, production of which is promoted by HFD-induced increase in FFA, resulting in mitochondrial damage and inhibition of mTORC2 complex formation. Note that CB1R blockade restores insulin-suppression of hepatic glucose production but, unlike insulin, it also inhibits hepatic lipogenesis, as documented elsewhere (). CB1R agonist and antagonist effects are illustrated by red and blue arrows, respectively. Insulin effects are illustrated by black arrows.
Paper: Cannabinoid-1 Receptor Antagonism Improves Glycemic Control and Increases Energy Expenditure via Sirt1/mTORC2 and AMPK Signaling. Jie Liu, et al. Hepatology. ;69(4):1535-1548. PMC6438767, FIG. 7
Pathway figure: Cannabinoid-1 Receptor Antagonism Improves Glycemic Control and Increases Energy Expenditure via Sirt1/mTORC2 and AMPK Signaling
